Organism: Geobacillus sp. (strain WCH70)

Sub-pathway: UMP from uracil
Step 1 of 1: Uracil phosphoribosyltransferase, gene upp (GWCH70_3312), UniProt C5D9M4, EC 2.4.2.9
  UMP + diphosphate = 5-phospho-alpha-D-ribose 1-diphosphate + uracil [RHEA:13017]
  Cofactors: Mg(2+)
  Regulation: Allosterically activated by GTP.
  Evidence for the pathway: by sequence model

Sub-pathway: UMP from uridine
Step 1 of 1: Uridine kinase, gene udk (GWCH70_2482), UniProt C5D4Y5, EC 2.7.1.48
  uridine + ATP = UMP + ADP + H(+) [RHEA:16825]
  cytidine + ATP = CMP + ADP + H(+) [RHEA:24674]
  Location: Cytoplasm
  Evidence for the pathway: by sequence model

Pathway: UMP biosynthesis via salvage pathway (pyrimidine metabolism) in Geobacillus sp. (strain WCH70).
